Reaction: ACTN (MNXM1137655) = 2 acetaldehyde (MNXM75)
Mass and charge balanced.

The same reaction in each source database:
- ModelSEED: 2 Acetaldehyde = ACTN

Names: Acetaldehyde condensation; ACALDCD; RXN3O-470.c; RXN3O-470.n; RXN3O-470; rxn1473_v; rxn1473_r

Source identifiers: ModelSEED rxn13211, ModelSEED rxn26744, ModelSEED rxn26745, ModelSEED rxn31809, ModelSEED rxn31811
MetaNetX MNXR151374
